Source: MetaCyc pathway diagram

Processes:
1. H2O + adenosine => adenine + D-ribofuranose
   catalysed by: RihC; adenosine nucleosidase (inhibited by a cytokinin, L-dithiothreitol, adenine); ribonucleoside hydrolase; purine nucleosidase
2. PRPP + adenine => AMP + diphosphate
   catalysed by: YML022W; adenine-guanine phosphoribosyltransferase; adenine phosphoribosyltransferase

This is the pathway adenine and adenosine salvage II

Identifier: PWY-6605
